MNXR101553: Magnesium transport in via proton symport (periplasm)

Reaction: PMF [side 1] + Mg(2+) [side 1] = PMF [side 2] + Mg(2+) [side 2]
Mass and charge balanced. Transport between compartments.

The same reaction in each source database:
- BiGG MGt2pp (Magnesium transport in via proton symport (periplasm)): H+ [cytosol] + Magnesium [cytosol] = H+ [periplasm] + Magnesium [periplasm]
